A compound

Properties:
- Formula: C16H15Cl2NO2
- Exact mass: 323.0480
- Mol weight: 324.20

Classification:
- Pesticides > Pesticides > Herbicides > Phenoxy herbicides

Name of this compound: Clomeprop
KEGG compound C18531

Cross-references:
- CAS: 84496-56-0
- PubChem: 124489205
- ChEBI: 81808
